Relations of Homo sapiens CCR5 in Comparative Toxicogenomics Database, through Pathway Commons
This database curates links between chemicals and genes. Its gene-to-gene pairs are inferred by rule, often only because both genes are linked to the same chemical, so the cited papers may not show a direct effect.

CCR5 controls expression of SOD1.
CCR5 has its expression controlled by IFNA1 [PMID 20370541]; IFNA13 [PMID 20370541]; IFNG; IL1B; TNF.
CCR5 is affected by 1,3-benzothiazole-2-thiol [PMID 20713136]; 1-chloro-2,4-dinitrobenzene [PMID 20713136]; 17alpha-ethynylestradiol [PMID 10770211]; 2-(2-amino-3-methoxyphenyl)chromen-4-one [PMID 19016906]; 2-naphthylamine [PMID 18247414]; 3-chlorophenol [PMID 18486366]; 4,4'-sulfonyldiphenol [PMID 31601247]; Ancriviroc [PMID 15644495]; Bardoxolone methyl [PMID 26918785]; CGP 52608 [PMID 28238834]; Cirsimarin [PMID 35710092]; Nicotine [PMID 18247414]; aflatoxin B1 [PMID 27153756]; anti-HIV agent [PMID 10202824]; benzene [PMID 19162166]; benzo[a]pyrene [PMID 18247414, 27901495, 30165701]; cocaine [PMID 16204638]; cyproterone acetate [PMID 10770211]; diuron [PMID 35967413]; enniatin [PMID 36016515]; ethyl methanesulfonate [PMID 23649840]; eugenol [PMID 17936526, 20713136]; formaldehyde [PMID 23649840]; hydrolysable tannin [PMID 15976037]; indole-3-methanol [PMID 27783115].
CCR5 is affected by isopentenyl diphosphate [PMID 11994442]; lipopolysaccharide [PMID 26918785]; maraviroc [PMID 15644495]; methyl methanesulfonate [PMID 23649840]; mevalonic acid [PMID 16321392]; nickel atom [PMID 14575637, 25583101]; pentachlorophenol [PMID 18486366]; proanthocyanidin [PMID 12462994]; prostaglandin E2 [PMID 16303787]; protein kinase inhibitor [PMID 28003376]; simvastatin [PMID 16321392, 17112859]; sodium dodecyl sulfate [PMID 17936526]; trichostatin A [PMID 14575637]; zidovudine [PMID 20370541].
CCR5 is in a complex with CCL3; CCL5; RORA.